MNXR162840: Triacylglycerol acylhydrolase (16:1(9Z)/14:0/18:3(6Z,9Z,12Z))

Reaction: 1,2-Diacyl-sn-glycerol(16:1(9Z)/14:0) (MNXM1091519) + (6Z,9Z,12Z)-octadecatrienoate (MNXM3995) = Triacylglycerol (16:1(9Z)/14:0/18:3(6Z,9Z,12Z)) (MNXM1094189) + H2O (WATER)
Not balanced or not checked.
Compounds:
- 1,2-Diacyl-sn-glycerol(16:1(9Z)/14:0) (MNXM1091519; biggM:12dgr1619Z140)
- (6Z,9Z,12Z)-octadecatrienoate (MNXM3995; chebi:32391), C18H29O2, charge -1, SMILES CCCCC/C=C\C/C=C\C/C=C\CCCCC(=O)[O-]
- Triacylglycerol (16:1(9Z)/14:0/18:3(6Z,9Z,12Z)) (MNXM1094189; biggM:tag1619Z140183n6)
- H2O (WATER; mnx:WATER), H2O, charge 0, SMILES [H]O[H]

The same reaction in each source database:
- BiGG TAGAH_HDE_MYRS_GLNA_c (Triacylglycerol acylhydrolase (16:1(9Z)/14:0/18:3(6Z,9Z,12Z))): H+ + Gamma-linolenic acid + 1,2-Diacyl-sn-glycerol(16:1(9Z)/14:0) = H2O H2O + Triacylglycerol (16:1(9Z)/14:0/18:3(6Z,9Z,12Z))
